SUDS3: pathway-derived functional interactions
Reactome functional interaction network. Organism: Homo sapiens.

- SUDS3 acts on [catalysis] H3-3A, H3C1, H3C15, H4C1.
- SUDS3 is acted on by [expression control] CTCF, FOXA2, NR3C1, RAD21, TCF7L2.
- SUDS3 is functionally linked, without direction, to [same complex, same reaction, shared input] HDAC1, HDAC2.
- SUDS3 is functionally linked, without direction, to [same complex, same reaction] ARID4A, ARID4B, BRMS1, RBBP4, RBBP7, SAP18, SAP30, SAP30L.
- SUDS3 is functionally linked, without direction, to [same complex, shared input] BAZ2A, DNMT1, DNMT3B, SMARCA5.
- SUDS3 is functionally linked, without direction, to [same complex] SAP130, SAP30BP, SIN3A, USP17L2.
- SUDS3 is functionally linked, without direction, to [same reaction] CHD3, CHD4, HMG20B, KDM1A, MBD3, MTA1, MTA2, MTA3, PHF21A, RCOR1, REST.
- SUDS3 is functionally linked, without direction, to [shared input] TTF1.